Organism: Geodermatophilus obscurus (strain ATCC 25078 / DSM 43160 / JCM 3152 / CCUG 61914 / KCC A-0152 / KCTC 9177 / NBRC 13315 / NRRL B-3577 / G-20)

Member: Pup--protein ligase, gene pafA (Gobs_2684), UniProt D2S6E4, EC 6.3.1.19
  ATP + [prokaryotic ubiquitin-like protein]-L-glutamate + [protein]-L-lysine = ADP + phosphate + N(6)-([prokaryotic ubiquitin-like protein]-gamma-L-glutamyl)-[protein]-L-lysine.
  Function: Catalyzes the covalent attachment of the prokaryotic ubiquitin-like protein modifier Pup to the proteasomal substrate proteins, thereby targeting them for proteasomal degradation. This tagging system is termed pupylation. The ligation reaction involves the side-chain carboxylate of the C-terminal glutamate of Pup and the side-chain amino group of a substrate lysine.
  Evidence for the pathway: by sequence model

Pathway: protein pupylation (protein modification) in Geodermatophilus obscurus (strain ATCC 25078 / DSM 43160 / JCM 3152 / CCUG 61914 / KCC A-0152 / KCTC 9177 / NBRC 13315 / NRRL B-3577 / G-20).
